MNXR130690: tyrosinase

Reaction: 3-(3,4-dihydroxyphenyl)propanoate (MNXM3476) + H2O (WATER) = phloretate (MNXM4778) + O2 (MNXM735438)
Not balanced or not checked.
Compounds:
- 3-(3,4-dihydroxyphenyl)propanoate (MNXM3476; chebi:58744), C9H9O4, charge -1, SMILES O=C([O-])CCC1=CC=C(O)C(O)=C1
- H2O (WATER; mnx:WATER), H2O, charge 0, SMILES [H]O[H]
- phloretate (MNXM4778; chebi:16331), C9H9O3, charge -1, SMILES O=C([O-])CCC1=CC=C(O)C=C1
- O2 (MNXM735438; chebi:15379), O2, charge 0, SMILES O=O
EC numbers: 1.14.18.1 (tyrosinase)

The same reaction in each source database:
- SABIO-RK 11662: O2 + 4-Hydroxyphenyl propionic acid = H2O + 3,4-Dihydroxyphenyl propionic acid
